bacoside A
Rattus norvegicus, Comparative Toxicogenomics Database, MeSH C500175

Bacoside A results in increased activity of protein:
- Cat, Gsr (PMID 16226278)

Interactions in context:
- bacoside A inhibits the reaction [Tobacco Smoke Pollution results in decreased activity of CAT protein] (PMID 16226278)
- bacoside A inhibits the reaction [Tobacco Smoke Pollution results in decreased activity of CP protein] (PMID 16226278)
- bacoside A inhibits the reaction [Pilocarpine results in decreased expression of GABRA1 mRNA] (PMID 20821261)
- bacoside A inhibits the reaction [Pilocarpine results in decreased expression of GABRA5 mRNA] (PMID 20821261)
- bacoside A inhibits the reaction [Pilocarpine results in decreased expression of GABRD mRNA] (PMID 20821261)
- bacoside A inhibits the reaction [Tobacco Smoke Pollution results in decreased activity of GSR protein] (PMID 16226278)
- bacoside A inhibits the reaction [Diethylnitrosamine results in increased expression of and results in increased activity of MMP2 protein] (PMID 20084675)
- bacoside A inhibits the reaction [Diethylnitrosamine results in increased expression of and results in increased activity of MMP9 protein] (PMID 20084675)
